Organism: Homo sapiens

Regulation collected from pathway and interaction resources:
1. Binding partners, no direction known: THAP12 [HINT, HuRI, IntAct; PMID 33961781, 32296183]

Intercellular roles and location: intracellular

Target: ZNF526
Identifier: Q8TF50
Protein name: Zinc finger protein 526